# TTPA, tocopherol (alpha) transfer protein (Homo sapiens)

Lipid-related gene in the LIPID MAPS Proteome Database (LMP001960). Gene ID 7274. UniProt P49638.

Synonyms: ATTP; AVED; TTP1; alphaTTP
Alternate names: alpha-tocopherol transfer protein; alpha-TTP; tocopherol (alpha) transfer protein (ataxia (Friedreich-like) with vitamin E deficiency)
Map Location: 8q12.3
Summary: This gene encodes a soluble protein that binds alpha-trocopherol, a form of vitamin E, with high selectivity and affinity. This protein plays an important role in regulating vitamin E levels in the body by transporting vitamin E between membrane vesicles and facilitating the secretion of vitamin E from hepatocytes to circulating lipoproteins. Mutations in this gene cause hereditary vitamin E deficiency (ataxia with vitamin E deficiency, AVED) and retinitis pigmentosa. [provided by RefSeq, Nov 2009]
Disease: Ataxia with isolated vitamin E deficiency (AVED) [MIM
Function: Binds alpha-tocopherol, enhances its transfer between separate membranes, and stimulates its release from liver cells. Binds both phosphatidylinol 3,4-bisphosphate and phosphatidylinol 4,5-bisphosphate; the resulting conformation change is important for the release of the bound alpha-tocopherol (By similarity).
Similarity: Contains 1 CRAL-TRIO domain. {ECO
Subcellular Location: Cytoplasm.
Subunit: Monomer and homotetramer. Phosphatidylinol 4,5- bisphosphate binding induces the formation of homotetramers. Phosphatidylinol 3,4-bisphosphate is less efficient in inducing tetramerization (By similarity).
GO function: phosphatidylinositol-3,4-bisphosphate binding (ISS); phosphatidylinositol-4,5-bisphosphate binding (ISS); transporter activity (IEA); vitamin E binding (ISS)
GO process: embryonic placenta development (IEA); intermembrane transport (ISS); intracellular pH reduction (IEA); lipid metabolic process (TAS); negative regulation of cell death (IEA); negative regulation of establishment of blood-brain barrier (IEA); response to nutrient (IEA); response to pH (IEA); response to toxic substance (IEA); transport (TAS); vitamin E metabolic process (IEA); vitamin transport (ISS)
GO component: cytosol (IEA); late endosome (IEA)
Domains: CRAL-TRIO domain; CRAL/TRIO, N-terminal domain; Cellular retinaldehyde binding/alpha-tocopherol transport